UBXN10: innate immunity interactions
Curated in InnateDB. Organism: Homo sapiens.

APP physically associates with UBXN10 (UBXD3) (physical association). protein array, PMID 21832049